RNF39-mediated activation of cGAS-STING via K63 ubiquitination of STING1 (Human)
GO-CAM causal activity model. Organism: Homo sapiens.

Activities in causal order:
1. ubiquitin protein ligase activity, enabled by RNF39 [direct assay: PMID 39255680]
   input: STING1 [PMID 39255680]
   occurs in: cytoplasm [PMID 39255680]
   part of: protein K63-linked ubiquitination (part of positive regulation of cGAS/STING signaling pathway) [PMID 39255680]
   directly positively regulates (+) step 2 (STING1 signaling adaptor activity) [direct assay: PMID 39255680]
2. signaling adaptor activity, enabled by STING1 [direct assay: PMID 25636800]
   input: TBK1 [PMID 25636800]; IRF3 [25636800]
   occurs in: Golgi membrane [PMID 29973723]
   part of: cGAS/STING signaling pathway [PMID 25636800]
   provides input for step 3 (TBK1 protein serine/threonine kinase activity) [direct assay: PMID 25636800]
3. protein serine/threonine kinase activity, enabled by TBK1 [direct assay: PMID 14703513]
   input: IRF3 [PMID 25636800]
   occurs in: cytoplasm [PMID 14703513]
   part of: cGAS/STING signaling pathway [PMID 37403426]
   directly positively regulates (+) step 4 (IRF3 DNA-binding transcription factor activity) [direct assay: PMID 14703513]
4. DNA-binding transcription factor activity, enabled by IRF3 [direct assay: PMID 8524823]
   occurs in: nucleus [PMID 10805757]
   part of: cGAS/STING signaling pathway [PMID 37403426]

Gene products: IRF3, RNF39, STING1, TBK1